Tmprss4 (MGI:MGI:2384877)
Organism: Mus musculus
Type: Gene Ontology causal activity model

Annotated activities:
- Tmprss4 acts causally upstream of or within regulation of gene expression [PMID 29529050]
- Tmprss4 acts causally upstream of or within response to wounding (occurs in lung) [PMID 29529050]
- Tmprss4 acts causally upstream of or within negative regulation of growth rate [PMID 29529050]
Other statements:
- Tmprss4 (located in secretory granule (part of mast cell)) [PMID 29529050]